Proxibarbal (INN)
KEGG drug D07324
Also called: Centralgol (TN)

Properties:
  Formula: C10H14N2O4
  Exact mass: 226.0954
  Mol weight: 226.2292

Efficacy:
  Antianxiety, Antimigraine

Interactions:
  Drug interaction

Class:
  Neuropsychiatric agent
  DG01837  Barbiturate sedative-hypnotics

Classification:
  Anatomical Therapeutic Chemical (ATC) classification > N NERVOUS SYSTEM > N05 PSYCHOLEPTICS > N05C HYPNOTICS AND SEDATIVES > N05CA Barbiturates, plain > N05CA22 Proxibarbal
  Drug groups > Neuropsychiatric agent > DG01837  Barbiturate sedative-hypnotics

Comment:
  Barbiturates
  ATC code: N05CA22

Cross-references:
  CAS: 2537-29-3
  PubChem: 51091661
  LigandBox: D07324
  NIKKAJI: J7.606F
